MNXR149236: reaction in the MetaNetX namespace

Reaction: alpha-D-glucose 1-phosphate (MNXM1364214) + Amino group donor (MNXM7060) + Nucleoside triphosphate (MNXM729016) + Activated methyl group (MNXM730258) = NDP-N-methyl-L-glucosamine (MNXM7590) + phosphate (MNXM9)
Not balanced or not checked.

The same reaction in each source database:
- KEGG R05512: D-Glucose 1-phosphate + Nucleoside triphosphate + Amino group donor + Activated methyl group <=> NDP-N-methyl-L-glucosamine + Orthophosphate
